One subsystem of OptFlux repository model iJK849, a genome-scale metabolic model of an organism that the file does not name: 2 reactions.

reaction | equation | compartment | EC | gene rule | PMID
CDS1 | Phytol + CTP C9H12N3O14P3 → CDP C9H12N3O11P2 + pmp + H+ | compartment p | - | - | -
PDP | pmp + ATP C10H12N5O13P3 → pdp + ADP C10H12N5O10P2 | compartment p | - | - | -

Subsystem: phytol salvage pathway